UBTF (Homo sapiens): relations recorded in Comparative Toxicogenomics Database
Pathway Commons computed the links between genes from records about chemicals. Many just mean that two genes share a chemical or a treatment in the cited papers.

UBTF has its expression controlled by ESR2 [PMID 20884965].
UBTF has its state changed by OGA.
UBTF is affected by (-)-epigallocatechin 3-gallate [PMID 22079256]; 2-methylcholine [PMID 21179406]; 4,4'-sulfonyldiphenol [PMID 34186270]; Copper [PMID 20971185]; FR900359 [PMID 37730182]; N(alpha)-methyl-L-tryptophan [PMID 31054353]; bisphenol A [PMID 37567409]; bisphenol F [PMID 34186270]; butanal [PMID 26079696]; cadmium sulfate [PMID 21783983]; clozapine [PMID 34122009]; cobalt dichloride [PMID 19320972, 19376846]; copper(II) sulfate [PMID 19549813]; coumarin [PMID 35688186]; dicrotophos [PMID 28302478]; doxorubicin [PMID 29803840]; enzyme inhibitor [PMID 23301498]; genistein [PMID 20884965]; haloperidol [PMID 34122009]; hydrogen peroxide [PMID 18951874]; ivermectin [PMID 32959892]; paracetamol [PMID 26690555, 33387578]; potassium chromate [PMID 22079256]; ribonucleotide; rotenone [PMID 29955902].
UBTF is affected by theophylline [PMID 18951874]; trichostatin A [PMID 15901671, 24935251, 28542535]; valproic acid [PMID 15901671, 19136453, 20546886, 21427059, 22083351, 24935251 and 3 more]; vorinostat [PMID 22083351].